Protein: Cacna1c (calcium voltage-gated channel subunit alpha1 C)
Organism: Rattus norvegicus
Source: PhosphoSitePlus regulatory sites
Protein type: Channel, calcium; Membrane protein, integral; Membrane protein, multi-pass
UniProt: P22002

Modified sites with a known effect (5):
- S1699 phosphorylation: PEIRRAIsGDLTAEE | domain CAC1F_C | function: intracellular localization | note: membrane expression and distribution of CACNA1C along the dendrites of hippocampal neurons;  differentially  regulates  the  surface  traffic  of  CACNA1C | PMID 29180451
- Y1738 phosphorylation: LFGNHVSyYQSDSRS | domain CAC1F_C | function: activity, induced | note: significantly increased the Ca2+current density of CACNA1C channels in a range of the membrane potentials | PMID 29441404
- Y1787 phosphorylation: STFTPSSySSTGSNA | domain CAC1F_C | function: activity, induced | note: significantly increased the Ca2+current density of CACNA1C channels in a range of the membrane potentials | PMID 29441404
- S1927 phosphorylation: ASLGRRAsFHLECLK | domain CAC1F_C | function: activity, induced; molecular association, regulation; intracellular localization; activity, inhibited | protein binding: PPP2CA (induced); ITGB1 (induced) | note: membrane expression and distribution of CACNA1C along the dendrites of hippocampal neurons;  differentially  regulates  the  surface  traffic  of  CACNA1C; regulates Cav1.2 channel gating | PMID 16519540; 16554304; 17640527; 19478199; 21178109; 29180451; 34431981
- Y2148 phosphorylation: PEDESCVyALGRGRS | function: activity, induced; molecular association, regulation | protein binding: ITGB1 (induced) | PMID 10939336; 16554304; 21178109
